RHEA:18349: aspartate--tRNA(Asn) ligase (part 2 of 2)

- Helicobacter pylori (strain DSM 105292 / G27): aspS, Aspartate--tRNA(Asp/Asn) ligase (B5Z6Y8; by sequence model)
- Helicobacter pylori (strain HPAG1): aspS, Aspartate--tRNA(Asp/Asn) ligase (Q1CTQ7; by sequence model)
- Helicobacter pylori (strain J99 / ATCC 700824) (Campylobacter pylori J99): aspS, Aspartate--tRNA(Asp/Asn) ligase (Q9ZLL9; by sequence model)
- Helicobacter pylori (strain P12): aspS, Aspartate--tRNA(Asp/Asn) ligase (B6JLK1; by sequence model)
- Helicobacter pylori (strain Shi470): aspS, Aspartate--tRNA(Asp/Asn) ligase (B2UTL0; by sequence model)
- Heliobacterium modesticaldum (strain ATCC 51547 / Ice1): aspS, Aspartate--tRNA(Asp/Asn) ligase (B0TF89; by sequence model)
- Herminiimonas arsenicoxydans: aspS, Aspartate--tRNA(Asp/Asn) ligase (A4G8X1; by sequence model)
- Herpetosiphon aurantiacus (strain ATCC 23779 / DSM 785 / 114-95): aspS, Aspartate--tRNA(Asp/Asn) ligase (A9B392; by sequence model)
- Hydrogenobaculum sp. (strain Y04AAS1): aspS, Aspartate--tRNA(Asp/Asn) ligase (B4U7P3; by sequence model)
- Hydrogenovibrio crunogenus (strain DSM 25203 / XCL-2) (Thiomicrospira crunogena): aspS, Aspartate--tRNA(Asp/Asn) ligase (Q31H87; by sequence model)
- Hyphomonas neptunium (strain ATCC 15444): aspS, Aspartate--tRNA(Asp/Asn) ligase (Q0BZZ1; by sequence model)
- Jannaschia sp. (strain CCS1): aspS, Aspartate--tRNA(Asp/Asn) ligase (Q28MH9; by sequence model)
- Kineococcus radiotolerans (strain ATCC BAA-149 / DSM 14245 / SRS30216): aspS, Aspartate--tRNA(Asp/Asn) ligase (A6WCG5; by sequence model)
- Lachnoclostridium phytofermentans (strain ATCC 700394 / DSM 18823 / ISDg) (Clostridium phytofermentans): aspS, Aspartate--tRNA(Asp/Asn) ligase (A9KIA6; by sequence model)
- Laribacter hongkongensis (strain HLHK9): aspS, Aspartate--tRNA(Asp/Asn) ligase (C1DB91; by sequence model)
- Legionella pneumophila (strain Corby): aspS, Aspartate--tRNA(Asp/Asn) ligase (A5IBW8; by sequence model)
- Legionella pneumophila (strain Lens): aspS, Aspartate--tRNA(Asp/Asn) ligase (Q5WWA3; by sequence model)
- Legionella pneumophila (strain Paris): aspS, Aspartate--tRNA(Asp/Asn) ligase (Q5X586; by sequence model)
- Legionella pneumophila subsp. pneumophila (strain Philadelphia 1 / ATCC 33152 / DSM 7513): aspS, Aspartate--tRNA(Asp/Asn) ligase (Q5ZVG2; by sequence model)
- Leptothrix cholodnii (strain ATCC 51168 / LMG 8142 / SP-6) (Leptothrix discophora (strain SP-6)): aspS, Aspartate--tRNA(Asp/Asn) ligase (B1XWR8; by sequence model)
- Magnetococcus marinus (strain ATCC BAA-1437 / JCM 17883 / MC-1): aspS, Aspartate--tRNA(Asp/Asn) ligase (A0L667; by sequence model)
- Maricaulis maris (strain MCS10) (Caulobacter maris): aspS, Aspartate--tRNA(Asp/Asn) ligase (Q0AQ87; by sequence model)
- Marinobacter nauticus (strain ATCC 700491 / DSM 11845 / VT8) (Marinobacter aquaeolei): aspS, Aspartate--tRNA(Asp/Asn) ligase (A1U1C2; by sequence model)
- Marinomonas sp. (strain MWYL1): aspS, Aspartate--tRNA(Asp/Asn) ligase (A6VXD0; by sequence model)
- Mesorhizobium japonicum (strain LMG 29417 / CECT 9101 / MAFF 303099) (Mesorhizobium loti (strain MAFF 303099)): aspS, Aspartate--tRNA(Asp/Asn) ligase (Q983E9; by sequence model)
- Methanocaldococcus jannaschii (strain ATCC 43067 / DSM 2661 / JAL-1 / JCM 10045 / NBRC 100440) (Methanococcus jannaschii): aspS, Aspartate--tRNA(Asp/Asn) ligase (Q58950; by sequence model)
- Methanococcoides burtonii (strain DSM 6242 / NBRC 107633 / OCM 468 / ACE-M): aspS, Aspartate--tRNA(Asp/Asn) ligase (Q12XU7; by sequence model)
- Methanococcus aeolicus (strain ATCC BAA-1280 / DSM 17508 / OCM 812 / Nankai-3): aspS, Aspartate--tRNA(Asp/Asn) ligase (A6USZ9; by sequence model)
- Methanococcus maripaludis (strain C5 / ATCC BAA-1333): aspS, Aspartate--tRNA(Asp/Asn) ligase (A4G0V5; by sequence model)
- Methanococcus maripaludis (strain C6 / ATCC BAA-1332): aspS, Aspartate--tRNA(Asp/Asn) ligase (A9A945; by sequence model)
- Methanococcus maripaludis (strain C7 / ATCC BAA-1331): aspS, Aspartate--tRNA(Asp/Asn) ligase (A6VHK5; by sequence model)
- Methanococcus maripaludis (strain DSM 14266 / JCM 13030 / NBRC 101832 / S2 / LL): aspS, Aspartate--tRNA(Asp/Asn) ligase (Q6LWU0; by sequence model)
- Methanococcus vannielii (strain ATCC 35089 / DSM 1224 / JCM 13029 / OCM 148 / SB): aspS, Aspartate--tRNA(Asp/Asn) ligase (A6UQQ8; by sequence model)
- Methanocorpusculum labreanum (strain ATCC 43576 / DSM 4855 / Z): aspS, Aspartate--tRNA(Asp/Asn) ligase (A2SPG1; by sequence model)
- Methanoculleus marisnigri (strain ATCC 35101 / DSM 1498 / JR1): aspS, Aspartate--tRNA(Asp/Asn) ligase (A3CXH4; by sequence model)
- Methanopyrus kandleri (strain AV19 / DSM 6324 / JCM 9639 / NBRC 100938): aspS, Aspartate--tRNA(Asp/Asn) ligase (Q8TXG4; by sequence model)
- Methanosarcina acetivorans (strain ATCC 35395 / DSM 2834 / JCM 12185 / C2A): aspS, Aspartate--tRNA(Asp/Asn) ligase (Q8TQ68; by sequence model)
- Methanosarcina barkeri (strain Fusaro / DSM 804): aspS, Aspartate--tRNA(Asp/Asn) ligase (Q466Y5; by sequence model)
- Methanosarcina mazei (strain ATCC BAA-159 / DSM 3647 / Goe1 / Go1 / JCM 11833 / OCM 88) (Methanosarcina frisia): aspS, Aspartate--tRNA(Asp/Asn) ligase (Q8Q0R2; by sequence model)
- Methanosphaera stadtmanae (strain ATCC 43021 / DSM 3091 / JCM 11832 / MCB-3): aspS, Aspartate--tRNA(Asp/Asn) ligase (Q2NHT0; by sequence model)
- Methanospirillum hungatei JF-1 (strain ATCC 27890 / DSM 864 / NBRC 100397 / JF-1): aspS, Aspartate--tRNA(Asp/Asn) ligase (Q2FRU5; by sequence model)
- Methanothermobacter thermautotrophicus (strain ATCC 29096 / DSM 1053 / JCM 10044 / NBRC 100330 / Delta H) (Methanobacterium thermoautotrophicum): aspS, Aspartate--tRNA(Asp/Asn) ligase (O26328; by sequence model)
- Methylacidiphilum infernorum (isolate V4) (Methylokorus infernorum (strain V4)): aspS, Aspartate--tRNA(Asp/Asn) ligase (B3DX01; by sequence model)
- Methylibium petroleiphilum (strain ATCC BAA-1232 / LMG 22953 / PM1): aspS, Aspartate--tRNA(Asp/Asn) ligase (A2SEP2; by sequence model)
- Methylobacillus flagellatus (strain ATCC 51484 / DSM 6875 / VKM B-1610 / KT): aspS, Aspartate--tRNA(Asp/Asn) ligase (Q1GYN8; by sequence model)
- Methylobacterium nodulans (strain LMG 21967 / CNCM I-2342 / ORS 2060): aspS, Aspartate--tRNA(Asp/Asn) ligase (B8IUT2; by sequence model)
- Methylobacterium sp. (strain 4-46): aspS, Aspartate--tRNA(Asp/Asn) ligase (B0UI66; by sequence model)
- Methylocella silvestris (strain DSM 15510 / CIP 108128 / LMG 27833 / NCIMB 13906 / BL2): aspS, Aspartate--tRNA(Asp/Asn) ligase (B8EN55; by sequence model)
- Methylococcus capsulatus (strain ATCC 33009 / NCIMB 11132 / Bath): aspS, Aspartate--tRNA(Asp/Asn) ligase (Q607I4; by sequence model)
- Methylorubrum extorquens (strain CM4 / NCIMB 13688) (Methylobacterium extorquens): aspS, Aspartate--tRNA(Asp/Asn) ligase (B7KN33; by sequence model)
- Methylorubrum populi (strain ATCC BAA-705 / NCIMB 13946 / BJ001) (Methylobacterium populi): aspS, Aspartate--tRNA(Asp/Asn) ligase (B1ZFX6; by sequence model)
- Micrococcus luteus (strain ATCC 4698 / DSM 20030 / JCM 1464 / CCM 169 / CCUG 5858 / IAM 1056 / NBRC 3333 / NCIMB 9278 / NCTC 2665 / VKM Ac-2230) (Micrococcus lysodeikticus): aspS, Aspartate--tRNA(Asp/Asn) ligase (C5CCH2; by sequence model)
- Microcystis aeruginosa (strain NIES-843 / IAM M-2473): aspS, Aspartate--tRNA(Asp/Asn) ligase (B0JNW9; by sequence model)
- Moorella thermoacetica (strain ATCC 39073 / JCM 9320): aspS, Aspartate--tRNA(Asp/Asn) ligase (Q2RHW1; by sequence model)
- Mycobacterium avium (strain 104): aspS, Aspartate--tRNA(Asp/Asn) ligase (A0QI91; by sequence model)
- Mycobacterium bovis (strain ATCC BAA-935 / AF2122/97): aspS, Aspartate--tRNA(Asp/Asn) ligase (Q7TYA6; by sequence model)
- Mycobacterium leprae (strain Br4923): aspS, Aspartate--tRNA(Asp/Asn) ligase (B8ZUJ3; by sequence model)
- Mycobacterium leprae (strain TN): aspS, Aspartate--tRNA(Asp/Asn) ligase (P36429; by sequence model)
- Mycobacterium sp. (strain JLS): aspS, Aspartate--tRNA(Asp/Asn) ligase (A3PZ05; by sequence model)
- Mycobacterium sp. (strain KMS): aspS, Aspartate--tRNA(Asp/Asn) ligase (A1UFE5; by sequence model)
- Mycobacterium tuberculosis (strain ATCC 25618 / H37Rv): aspS, Aspartate--tRNA(Asp/Asn) ligase (P9WFW3; by sequence model)
- Mycobacterium tuberculosis (strain CDC 1551 / Oshkosh): aspS, Aspartate--tRNA(Asp/Asn) ligase (P9WFW2; by sequence model)
- Mycobacteroides abscessus (strain ATCC 19977 / DSM 44196 / CCUG 20993 / CIP 104536 / JCM 13569 / NCTC 13031 / TMC 1543 / L948) (Mycobacterium abscessus): aspS, Aspartate--tRNA(Asp/Asn) ligase (B1MCH3; by sequence model)
- Mycolicibacterium gilvum (strain PYR-GCK) (Mycobacterium gilvum (strain PYR-GCK)): aspS, Aspartate--tRNA(Asp/Asn) ligase (A4TBU4; by sequence model)
- Mycolicibacterium paratuberculosis (strain ATCC BAA-968 / K-10) (Mycobacterium paratuberculosis): aspS, Aspartate--tRNA(Asp/Asn) ligase (Q741M7; by sequence model)
- Mycolicibacterium smegmatis (strain ATCC 700084 / mc(2)155) (Mycobacterium smegmatis): aspS, Aspartate--tRNA(Asp/Asn) ligase (A0QWN3; by sequence model)
- Natranaerobius thermophilus (strain ATCC BAA-1301 / DSM 18059 / JW/NM-WN-LF): aspS, Aspartate--tRNA(Asp/Asn) ligase (B2A2G0; by sequence model)
- Natronomonas pharaonis (strain ATCC 35678 / DSM 2160 / CIP 103997 / JCM 8858 / NBRC 14720 / NCIMB 2260 / Gabara) (Halobacterium pharaonis): aspS, Aspartate--tRNA(Asp/Asn) ligase (Q3IT59; by sequence model)
- Neisseria gonorrhoeae (strain NCCP11945): aspS, Aspartate--tRNA(Asp/Asn) ligase (B4RPA1; by sequence model)
- Neisseria meningitidis serogroup A / serotype 4A (strain DSM 15465 / Z2491): aspS, Aspartate--tRNA(Asp/Asn) ligase (Q9JT23; by sequence model)
- Neisseria meningitidis serogroup B (strain ATCC BAA-335 / MC58): aspS, Aspartate--tRNA(Asp/Asn) ligase (Q9K0U5; by sequence model)
- Neisseria meningitidis serogroup C (strain 053442): aspS, Aspartate--tRNA(Asp/Asn) ligase (A9M257; by sequence model)
- Neisseria meningitidis serogroup C / serotype 2a (strain ATCC 700532 / DSM 15464 / FAM18): aspS, Aspartate--tRNA(Asp/Asn) ligase (A1KVG2; by sequence model)
- Nitratidesulfovibrio vulgaris (strain ATCC 29579 / DSM 644 / CCUG 34227 / NCIMB 8303 / VKM B-1760 / Hildenborough) (Desulfovibrio vulgaris): aspS, Aspartate--tRNA(Asp/Asn) ligase (Q725Q7; by sequence model)
- Nitrobacter hamburgensis (strain DSM 10229 / NCIMB 13809 / X14): aspS, Aspartate--tRNA(Asp/Asn) ligase (Q1QLI9; by sequence model)
- Nitrobacter winogradskyi (strain ATCC 25391 / DSM 10237 / CIP 104748 / NCIMB 11846 / Nb-255): aspS, Aspartate--tRNA(Asp/Asn) ligase (Q3SS92; by sequence model)
- Nitrosococcus oceani (strain ATCC 19707 / BCRC 17464 / JCM 30415 / NCIMB 11848 / C-107): aspS, Aspartate--tRNA(Asp/Asn) ligase (Q3JEB6; by sequence model)
- Nitrosomonas europaea (strain ATCC 19718 / CIP 103999 / KCTC 2705 / NBRC 14298): aspS, Aspartate--tRNA(Asp/Asn) ligase (Q82SQ5; by sequence model)
- Nitrosomonas eutropha (strain DSM 101675 / C91 / Nm57): aspS, Aspartate--tRNA(Asp/Asn) ligase (Q0AIE4; by sequence model)
- Nitrosospira multiformis (strain ATCC 25196 / NCIMB 11849 / C 71): aspS, Aspartate--tRNA(Asp/Asn) ligase (Q2YBG1; by sequence model)
- Nocardia farcinica (strain IFM 10152): aspS, Aspartate--tRNA(Asp/Asn) ligase (Q5YTJ4; by sequence model)
- Nocardioides sp. (strain ATCC BAA-499 / JS614): aspS, Aspartate--tRNA(Asp/Asn) ligase (A1SJB8; by sequence model)
- Nostoc punctiforme (strain ATCC 29133 / PCC 73102): aspS, Aspartate--tRNA(Asp/Asn) ligase (B2J116; by sequence model)
- Nostoc sp. (strain PCC 7120 / SAG 25.82 / UTEX 2576): aspS, Aspartate--tRNA(Asp/Asn) ligase (Q8YUB6; by sequence model)
- Novosphingobium aromaticivorans (strain ATCC 700278 / DSM 12444 / CCUG 56034 / CIP 105152 / NBRC 16084 / F199): aspS, Aspartate--tRNA(Asp/Asn) ligase (Q2G8P1; by sequence model)
- Oleidesulfovibrio alaskensis (strain ATCC BAA-1058 / DSM 17464 / G20) (Desulfovibrio alaskensis): aspS, Aspartate--tRNA(Asp/Asn) ligase (Q317R3; by sequence model)
- Opitutus terrae (strain DSM 11246 / JCM 15787 / PB90-1): aspS, Aspartate--tRNA(Asp/Asn) ligase (B1ZSW8; by sequence model)
- Orientia tsutsugamushi (strain Boryong) (Rickettsia tsutsugamushi): aspS, Aspartate--tRNA(Asp/Asn) ligase (A5CC91; by sequence model)
- Orientia tsutsugamushi (strain Ikeda) (Rickettsia tsutsugamushi): aspS, Aspartate--tRNA(Asp/Asn) ligase (B3CV53; by sequence model)
- Paraburkholderia phymatum (strain DSM 17167 / CIP 108236 / LMG 21445 / STM815) (Burkholderia phymatum): aspS, Aspartate--tRNA(Asp/Asn) ligase (B2JCV5; by sequence model)
- Paraburkholderia phytofirmans (strain DSM 17436 / LMG 22146 / PsJN) (Burkholderia phytofirmans): aspS, Aspartate--tRNA(Asp/Asn) ligase (B2SX42; by sequence model)
- Paraburkholderia xenovorans (strain LB400): aspS, Aspartate--tRNA(Asp/Asn) ligase (Q145N3; by sequence model)
- Paracidovorax citrulli (strain AAC00-1) (Acidovorax citrulli): aspS, Aspartate--tRNA(Asp/Asn) ligase (A1TT99; by sequence model)
- Paracoccus denitrificans (strain Pd 1222): aspS, Aspartate--tRNA(Asp/Asn) ligase (A1B431; by sequence model)
- Paramagnetospirillum magneticum (strain ATCC 700264 / AMB-1) (Magnetospirillum magneticum): aspS, Aspartate--tRNA(Asp/Asn) ligase (Q2W3D5; by sequence model)
- Parasynechococcus marenigrum (strain WH8102): aspS, Aspartate--tRNA(Asp/Asn) ligase (Q7U3K6; by sequence model)
- Parvibaculum lavamentivorans (strain DS-1 / DSM 13023 / NCIMB 13966): aspS, Aspartate--tRNA(Asp/Asn) ligase (A7HYC4; by sequence model)
- Pelagibacter ubique (strain HTCC1062): aspS, Aspartate--tRNA(Asp/Asn) ligase (Q4FMP8; by sequence model)
- Pelodictyon phaeoclathratiforme (strain DSM 5477 / BU-1): aspS, Aspartate--tRNA(Asp/Asn) ligase (B4SAH1; by sequence model)
- Pelotomaculum thermopropionicum (strain DSM 13744 / JCM 10971 / SI): aspS, Aspartate--tRNA(Asp/Asn) ligase (A5D3E3; by sequence model)
- Persephonella marina (strain DSM 14350 / EX-H1): aspS, Aspartate--tRNA(Asp/Asn) ligase (C0QT74; by sequence model)
- Phenylobacterium zucineum (strain HLK1): aspS, Aspartate--tRNA(Asp/Asn) ligase (B4RCT1; by sequence model)
- Picosynechococcus sp. (strain ATCC 27264 / PCC 7002 / PR-6) (Agmenellum quadruplicatum): aspS, Aspartate--tRNA(Asp/Asn) ligase (B1XNY9; by sequence model)
- Prochlorococcus marinus (strain AS9601): aspS, Aspartate--tRNA(Asp/Asn) ligase (A2BTS0; by sequence model)
- Prochlorococcus marinus (strain MIT 9211): aspS, Aspartate--tRNA(Asp/Asn) ligase (A9BDD8; by sequence model)
- Prochlorococcus marinus (strain MIT 9215): aspS, Aspartate--tRNA(Asp/Asn) ligase (A8G7J3; by sequence model)
- Prochlorococcus marinus (strain MIT 9301): aspS, Aspartate--tRNA(Asp/Asn) ligase (A3PFH7; by sequence model)
- Prochlorococcus marinus (strain MIT 9303): aspS, Aspartate--tRNA(Asp/Asn) ligase (A2CDX5; by sequence model)
- Prochlorococcus marinus (strain MIT 9312): aspS, Aspartate--tRNA(Asp/Asn) ligase (Q317V3; by sequence model)
- Prochlorococcus marinus (strain MIT 9313): aspS, Aspartate--tRNA(Asp/Asn) ligase (Q7V3X1; by sequence model)
- Prochlorococcus marinus (strain MIT 9515): aspS, Aspartate--tRNA(Asp/Asn) ligase (A2BZ75; by sequence model)
- Prochlorococcus marinus (strain NATL2A): aspS, Aspartate--tRNA(Asp/Asn) ligase (Q46I98; by sequence model)
- Prochlorococcus marinus (strain SARG / CCMP1375 / SS120): aspS, Aspartate--tRNA(Asp/Asn) ligase (Q7V9I1; by sequence model)
- Prochlorococcus marinus subsp. pastoris (strain CCMP1986 / NIES-2087 / MED4): aspS, Aspartate--tRNA(Asp/Asn) ligase (Q7UZH8; by sequence model)
- Prosthecochloris aestuarii (strain DSM 271 / SK 413): aspS, Aspartate--tRNA(Asp/Asn) ligase (B4S8V2; by sequence model)
- Protochlamydia amoebophila (strain UWE25): aspS, Aspartate--tRNA(Asp/Asn) ligase (Q6ME91; by sequence model)
- Pseudarthrobacter chlorophenolicus (strain ATCC 700700 / DSM 12829 / CIP 107037 / JCM 12360 / KCTC 9906 / NCIMB 13794 / A6) (Arthrobacter chlorophenolicus): aspS, Aspartate--tRNA(Asp/Asn) ligase (B8H9C7; by sequence model)
- Pseudoalteromonas atlantica (strain T6c / ATCC BAA-1087): aspS, Aspartate--tRNA(Asp/Asn) ligase (Q15RN2; by sequence model)
- Pseudomonas aeruginosa (strain LESB58): aspS, Aspartate--tRNA(Asp/Asn) ligase (B7UXW9; by sequence model)
- Pseudomonas aeruginosa (strain UCBPP-PA14): aspS, Aspartate--tRNA(Asp/Asn) ligase (Q02IC5; by sequence model)
- Pseudomonas entomophila (strain DSM 28517 / CCUG 61470 / CECT 7985 / L48): aspS, Aspartate--tRNA(Asp/Asn) ligase (Q1I6E5; by sequence model)
- Pseudomonas fluorescens (strain ATCC BAA-477 / NRRL B-23932 / Pf-5): aspS, Aspartate--tRNA(Asp/Asn) ligase (Q4K7D5; by sequence model)
- Pseudomonas fluorescens (strain Pf0-1): aspS, Aspartate--tRNA(Asp/Asn) ligase (Q3K7V6; by sequence model)
- Pseudomonas fluorescens (strain SBW25): aspS, Aspartate--tRNA(Asp/Asn) ligase (C3JYT1; by sequence model)
- Pseudomonas putida (strain ATCC 47054 / DSM 6125 / CFBP 8728 / NCIMB 11950 / KT2440): aspS, Aspartate--tRNA(Asp/Asn) ligase (Q88NJ4; by sequence model)
- Pseudomonas putida (strain ATCC 700007 / DSM 6899 / JCM 31910 / BCRC 17059 / LMG 24140 / F1): aspS, Aspartate--tRNA(Asp/Asn) ligase (A5VZU3; by sequence model)
- Pseudomonas putida (strain GB-1): aspS, Aspartate--tRNA(Asp/Asn) ligase (B0KTJ6; by sequence model)
- Pseudomonas putida (strain W619): aspS, Aspartate--tRNA(Asp/Asn) ligase (B1JD74; by sequence model)
- Pseudomonas savastanoi pv. phaseolicola (strain 1448A / Race 6) (Pseudomonas syringae pv. phaseolicola (strain 1448A / Race 6)): aspS, Aspartate--tRNA(Asp/Asn) ligase (Q48FC1; by sequence model)
- Pseudomonas syringae pv. syringae (strain B728a): aspS, Aspartate--tRNA(Asp/Asn) ligase (Q4ZWL5; by sequence model)
- Pseudomonas syringae pv. tomato (strain ATCC BAA-871 / DC3000): aspS, Aspartate--tRNA(Asp/Asn) ligase (Q87Y31; by sequence model)
- Psychrobacter arcticus (strain DSM 17307 / VKM B-2377 / 273-4): aspS, Aspartate--tRNA(Asp/Asn) ligase (Q4FSF4; by sequence model)
- Psychrobacter cryohalolentis (strain ATCC BAA-1226 / DSM 17306 / VKM B-2378 / K5): aspS, Aspartate--tRNA(Asp/Asn) ligase (Q1QBI9; by sequence model)
- Psychrobacter sp. (strain PRwf-1): aspS, Aspartate--tRNA(Asp/Asn) ligase (A5WE50; by sequence model)
- Psychromonas ingrahamii (strain DSM 17664 / CCUG 51855 / 37): aspS, Aspartate--tRNA(Asp/Asn) ligase (A1SST6; by sequence model)
- Ralstonia nicotianae (strain ATCC BAA-1114 / GMI1000) (Ralstonia solanacearum): aspS, Aspartate--tRNA(Asp/Asn) ligase (Q8Y270; by sequence model)
- Rhizobium johnstonii (strain DSM 114642 / LMG 32736 / 3841) (Rhizobium leguminosarum bv. viciae): aspS, Aspartate--tRNA(Asp/Asn) ligase (Q1MIW0; by sequence model)
- Rhizobium leguminosarum bv. trifolii (strain WSM2304): aspS, Aspartate--tRNA(Asp/Asn) ligase (B5ZX21; by sequence model)
- Rhizobium meliloti (strain 1021) (Ensifer meliloti) (Sinorhizobium meliloti): aspS, Aspartate--tRNA(Asp/Asn) ligase (Q92QV4; by sequence model)
- Rhizobium rhizogenes (strain K84 / ATCC BAA-868) (Agrobacterium radiobacter): aspS, Aspartate--tRNA(Asp/Asn) ligase (B9JCV9; by sequence model)
- Rhodococcus erythropolis (strain PR4 / NBRC 100887): aspS, Aspartate--tRNA(Asp/Asn) ligase (C0ZZA3; by sequence model)
- Rhodococcus jostii (strain RHA1): aspS, Aspartate--tRNA(Asp/Asn) ligase (Q0S0P3; by sequence model)
- Rhodococcus opacus (strain B4): aspS, Aspartate--tRNA(Asp/Asn) ligase (C1B4G8; by sequence model)
- Rhodopirellula baltica (strain DSM 10527 / NCIMB 13988 / SH1): aspS, Aspartate--tRNA(Asp/Asn) ligase (Q7UFY6; by sequence model)
- Rhodopseudomonas palustris (strain ATCC BAA-98 / CGA009): aspS, Aspartate--tRNA(Asp/Asn) ligase (Q6N5D6; by sequence model)
- Rhodopseudomonas palustris (strain BisA53): aspS, Aspartate--tRNA(Asp/Asn) ligase (Q07LH5; by sequence model)
- Rhodopseudomonas palustris (strain BisB18): aspS, Aspartate--tRNA(Asp/Asn) ligase (Q215P7; by sequence model)
- Rhodopseudomonas palustris (strain BisB5): aspS, Aspartate--tRNA(Asp/Asn) ligase (Q135R5; by sequence model)
- Rhodopseudomonas palustris (strain HaA2): aspS, Aspartate--tRNA(Asp/Asn) ligase (Q2IX59; by sequence model)
- Rhodopseudomonas palustris (strain TIE-1): aspS, Aspartate--tRNA(Asp/Asn) ligase (B3Q9Q1; by sequence model)
- Rhodospirillum centenum (strain ATCC 51521 / SW): aspS, Aspartate--tRNA(Asp/Asn) ligase (B6IN46; by sequence model)
- Rhodospirillum rubrum (strain ATCC 11170 / ATH 1.1.1 / DSM 467 / LMG 4362 / NCIMB 8255 / S1): aspS, Aspartate--tRNA(Asp/Asn) ligase (Q2RSM3; by sequence model)
- Rickettsia africae (strain ESF-5): aspS, Aspartate--tRNA(Asp/Asn) ligase (C3PMI3; by sequence model)
- Rickettsia akari (strain Hartford): aspS, Aspartate--tRNA(Asp/Asn) ligase (A8GMB3; by sequence model)
- Rickettsia bellii (strain OSU 85-389): aspS, Aspartate--tRNA(Asp/Asn) ligase (A8GXC5; by sequence model)
- Rickettsia bellii (strain RML369-C): aspS, Aspartate--tRNA(Asp/Asn) ligase (Q1RJN4; by sequence model)
- Rickettsia canadensis (strain McKiel): aspS, Aspartate--tRNA(Asp/Asn) ligase (A8EXL4; by sequence model)
- Rickettsia conorii (strain ATCC VR-613 / Malish 7): aspS, Aspartate--tRNA(Asp/Asn) ligase (Q92J82; by sequence model)
- Rickettsia felis (strain ATCC VR-1525 / URRWXCal2) (Rickettsia azadi): aspS, Aspartate--tRNA(Asp/Asn) ligase (Q4UKE2; by sequence model)
- Rickettsia prowazekii (strain Madrid E): aspS, Aspartate--tRNA(Asp/Asn) ligase (Q9ZE17; by sequence model)
- Rickettsia typhi (strain ATCC VR-144 / Wilmington): aspS, Aspartate--tRNA(Asp/Asn) ligase (Q68XM3; by sequence model)
- Rippkaea orientalis (strain PCC 8801 / RF-1) (Cyanothece sp. (strain PCC 8801)): aspS, Aspartate--tRNA(Asp/Asn) ligase (B7JX16; by sequence model)
- Roseiflexus castenholzii (strain DSM 13941 / HLO8): aspS, Aspartate--tRNA(Asp/Asn) ligase (A7NQH9; by sequence model)
- Roseiflexus sp. (strain RS-1): aspS, Aspartate--tRNA(Asp/Asn) ligase (A5UUR3; by sequence model)
- Roseobacter denitrificans (strain ATCC 33942 / OCh 114) (Erythrobacter sp. (strain OCh 114)) (Roseobacter denitrificans): aspS, Aspartate--tRNA(Asp/Asn) ligase (Q16B16; by sequence model)
- Rubrobacter xylanophilus (strain DSM 9941 / JCM 11954 / NBRC 16129 / PRD-1): aspS, Aspartate--tRNA(Asp/Asn) ligase (Q1AWB4; by sequence model)
- Ruegeria pomeroyi (strain ATCC 700808 / DSM 15171 / DSS-3) (Silicibacter pomeroyi): aspS, Aspartate--tRNA(Asp/Asn) ligase (Q5LUX6; by sequence model)
- Ruegeria sp. (strain TM1040) (Silicibacter sp.): aspS, Aspartate--tRNA(Asp/Asn) ligase (Q1GIZ8; by sequence model)
- Ruthia magnifica subsp. Calyptogena magnifica: aspS, Aspartate--tRNA(Asp/Asn) ligase (A1AW56; by sequence model)
- Saccharolobus solfataricus (strain ATCC 35092 / DSM 1617 / JCM 11322 / P2) (Sulfolobus solfataricus): aspS, Aspartate--tRNA(Asp/Asn) ligase (Q980V3; by sequence model)
- Saccharophagus degradans (strain 2-40 / ATCC 43961 / DSM 17024): aspS, Aspartate--tRNA(Asp/Asn) ligase (Q21MA4; by sequence model)
- Saccharopolyspora erythraea (strain ATCC 11635 / DSM 40517 / JCM 4748 / NBRC 13426 / NCIMB 8594 / NRRL 2338): aspS, Aspartate--tRNA(Asp/Asn) ligase (A4FBC3; by sequence model)
- Salinibacter ruber (strain DSM 13855 / M31): aspS, Aspartate--tRNA(Asp/Asn) ligase (Q2S158; by sequence model)
- Salinispora arenicola (strain CNS-205): aspS, Aspartate--tRNA(Asp/Asn) ligase (A8LXY1; by sequence model)
- Salinispora tropica (strain ATCC BAA-916 / DSM 44818 / JCM 13857 / NBRC 105044 / CNB-440): aspS, Aspartate--tRNA(Asp/Asn) ligase (A4X5Y3; by sequence model)
- Sinorhizobium fredii (strain NBRC 101917 / NGR234): aspS, Aspartate--tRNA(Asp/Asn) ligase (C3M9G8; by sequence model)
- Sinorhizobium medicae (strain WSM419) (Ensifer medicae): aspS, Aspartate--tRNA(Asp/Asn) ligase (A6U7M8; by sequence model)
- Streptococcus mutans serotype c (strain ATCC 700610 / UA159): aspS1, Aspartate--tRNA(Asp/Asn) ligase (Q8DSG3; by sequence model)
- Sulfurihydrogenibium sp. (strain YO3AOP1): aspS, Aspartate--tRNA(Asp/Asn) ligase (B2V713; by sequence model)
- Sulfurimonas denitrificans (strain ATCC 33889 / DSM 1251) (Thiomicrospira denitrificans (strain ATCC 33889 / DSM 1251)): aspS, Aspartate--tRNA(Asp/Asn) ligase (Q30RL7; by sequence model)
- Sulfurisphaera tokodaii (strain DSM 16993 / JCM 10545 / NBRC 100140 / 7) (Sulfolobus tokodaii): aspS, Aspartate--tRNA(Asp/Asn) ligase (Q976I3; by sequence model)
- Sulfurovum sp. (strain NBC37-1): aspS, Aspartate--tRNA(Asp/Asn) ligase (A6QAE8; by sequence model)
- Symbiobacterium thermophilum (strain DSM 24528 / JCM 14929 / IAM 14863 / T): aspS, Aspartate--tRNA(Asp/Asn) ligase (Q67LP0; by sequence model)
- Synechococcus elongatus (strain ATCC 33912 / PCC 7942 / FACHB-805) (Anacystis nidulans R2): aspS, Aspartate--tRNA(Asp/Asn) ligase (Q31NM6; by sequence model)
- Synechococcus sp. (strain ATCC 27144 / PCC 6301 / SAUG 1402/1) (Anacystis nidulans): aspS, Aspartate--tRNA(Asp/Asn) ligase (Q5N5I8; by sequence model)
- Synechococcus sp. (strain CC9605): aspS, Aspartate--tRNA(Asp/Asn) ligase (Q3AGF9; by sequence model)
- Synechococcus sp. (strain CC9902): aspS, Aspartate--tRNA(Asp/Asn) ligase (Q3AVS9; by sequence model)
- Synechococcus sp. (strain JA-2-3B'a(2-13)) (Cyanobacteria bacterium Yellowstone B-Prime): aspS, Aspartate--tRNA(Asp/Asn) ligase (Q2JMA8; by sequence model)
- Synechococcus sp. (strain JA-3-3Ab) (Cyanobacteria bacterium Yellowstone A-Prime): aspS, Aspartate--tRNA(Asp/Asn) ligase (Q2JTZ2; by sequence model)
- Synechococcus sp. (strain RCC307): aspS, Aspartate--tRNA(Asp/Asn) ligase (A5GWT2; by sequence model)
- Synechococcus sp. (strain WH7803): aspS, Aspartate--tRNA(Asp/Asn) ligase (A5GPL9; by sequence model)
- Synechocystis sp. (strain ATCC 27184 / PCC 6803 / Kazusa): aspS, Aspartate--tRNA(Asp/Asn) ligase (P73851; by sequence model)
- Syntrophomonas wolfei subsp. wolfei (strain DSM 2245B / Goettingen): aspS, Aspartate--tRNA(Asp/Asn) ligase (Q0AYS1; by sequence model)
- Syntrophotalea carbinolica (strain DSM 2380 / NBRC 103641 / GraBd1) (Pelobacter carbinolicus): aspS, Aspartate--tRNA(Asp/Asn) ligase (Q3A5R7; by sequence model)
- Syntrophus aciditrophicus (strain SB): aspS1, Aspartate--tRNA(Asp/Asn) ligase 1 (Q2LPW5; by sequence model); aspS2, Aspartate--tRNA(Asp/Asn) ligase 2 (Q2LTE0; by sequence model)
- Teredinibacter turnerae (strain ATCC 39867 / T7901): aspS, Aspartate--tRNA(Asp/Asn) ligase (C5BPP4; by sequence model)
- Thermoanaerobacter pseudethanolicus (strain ATCC 33223 / 39E) (Clostridium thermohydrosulfuricum): aspS, Aspartate--tRNA(Asp/Asn) ligase (B0K978; by sequence model)
- Thermoanaerobacter sp. (strain X514): aspS, Aspartate--tRNA(Asp/Asn) ligase (B0K0N5; by sequence model)
- Thermobifida fusca (strain YX): aspS, Aspartate--tRNA(Asp/Asn) ligase (Q47N50; by sequence model)
- Thermodesulfovibrio yellowstonii (strain ATCC 51303 / DSM 11347 / YP87): aspS, Aspartate--tRNA(Asp/Asn) ligase (B5YJP5; by sequence model)
- Thermosynechococcus vestitus (strain NIES-2133 / IAM M-273 / BP-1): aspS, Aspartate--tRNA(Asp/Asn) ligase (Q8DJS8; by sequence model)
- Thermotoga maritima (strain ATCC 43589 / DSM 3109 / JCM 10099 / NBRC 100826 / MSB8): aspS, Aspartate--tRNA(Asp/Asn) ligase (Q9X1F4; by sequence model)
- Thermotoga neapolitana (strain ATCC 49049 / DSM 4359 / NBRC 107923 / NS-E): aspS, Aspartate--tRNA(Asp/Asn) ligase (B9K8E5; by sequence model)
- Thermotoga sp. (strain RQ2): aspS, Aspartate--tRNA(Asp/Asn) ligase (B1LBH9; by sequence model)
- Thioalkalivibrio sulfidiphilus (strain HL-EbGR7): aspS, Aspartate--tRNA(Asp/Asn) ligase (B8GUK0; by sequence model)
- Thiobacillus denitrificans (strain ATCC 25259 / T1): aspS, Aspartate--tRNA(Asp/Asn) ligase (Q3SLL2; by sequence model)
- Treponema denticola (strain ATCC 35405 / DSM 14222 / CIP 103919 / JCM 8153 / KCTC 15104): aspS, Aspartate--tRNA(Asp/Asn) ligase (Q73MC2; by sequence model)
- Treponema pallidum (strain DSM 117211 / Nichols): aspS, Aspartate--tRNA(Asp/Asn) ligase (O83950; by sequence model)
- Treponema pallidum subsp. pallidum (strain SS14): aspS, Aspartate--tRNA(Asp/Asn) ligase (B2S4M2; by sequence model)
- Trichodesmium erythraeum (strain IMS101): aspS, Aspartate--tRNA(Asp/Asn) ligase (Q112K0; by sequence model)
- Trichormus variabilis (strain ATCC 29413 / PCC 7937) (Anabaena variabilis): aspS, Aspartate--tRNA(Asp/Asn) ligase (Q3MGL3; by sequence model)
- Variovorax paradoxus (strain S110): aspS, Aspartate--tRNA(Asp/Asn) ligase (C5CWX8; by sequence model)
- Verminephrobacter eiseniae (strain EF01-2): aspS, Aspartate--tRNA(Asp/Asn) ligase (A1WHI6; by sequence model)
- Wolbachia pipientis subsp. Culex pipiens (strain wPip): aspS, Aspartate--tRNA(Asp/Asn) ligase (B3CPJ5; by sequence model)
- Wolbachia pipientis wMel: aspS, Aspartate--tRNA(Asp/Asn) ligase (Q73HX6; by sequence model)
- Wolbachia sp. subsp. Brugia malayi (strain TRS): aspS, Aspartate--tRNA(Asp/Asn) ligase (Q5GTS0; by sequence model)
- Wolbachia sp. subsp. Drosophila simulans (strain wRi): aspS, Aspartate--tRNA(Asp/Asn) ligase (C0R2K4; by sequence model)
- Wolinella succinogenes (strain ATCC 29543 / DSM 1740 / CCUG 13145 / JCM 31913 / LMG 7466 / NCTC 11488 / FDC 602W) (Vibrio succinogenes): aspS, Aspartate--tRNA(Asp/Asn) ligase (Q7M8A6; by sequence model)
- Xanthobacter versatilis: aspS, Aspartate--tRNA(Asp/Asn) ligase (A7IK27; by sequence model)
- Zymomonas mobilis subsp. mobilis (strain ATCC 31821 / ZM4 / CP4): aspS, Aspartate--tRNA(Asp/Asn) ligase (Q5NPM1; by sequence model)

Literature: PMID:9789000, PMID:10966471, PMID:9724658
